beta-Gurjunene
KEGG compound C17120

[Properties]
* Formula: C15H24
* Exact mass: 204.1878
* Mol weight: 204.35

[Cross-references]
* CAS: 73464-47-8
* PubChem: 96023587
* ChEBI: 80940
* KNApSAcK: C00034456
* NIKKAJI: J12.122C
